dnaaf3 (ZFIN:ZDB-GENE-091204-296)
Organism: Danio rerio
Type: Gene Ontology causal activity model

Annotated activities:
- dnaaf3 acts causally upstream of or within axonemal dynein complex assembly [mutant phenotype: PMID 22387996]
- dnaaf3 acts causally upstream of or within cilium movement [mutant phenotype: PMID 22387996]